Organism: Mycobacterium tuberculosis H37Rv
Source: Abasy Atlas

Targets (1):
- lpqQ, lipoprotein LpqQ: weak evidence

Regulon: Rv3058c regulon
Regulator gene: TetR family transcriptional regulator
